Curated model of A. baumannii ATCC 19606 (BioModels MODEL2406250008): Fatty acid metabolism (heptadecenoic acid; c17:1)
Organism: Acinetobacter baumannii ATCC 19606 = CIP 70.34 = JCM 6841
1 reaction and 24 genes.

1. oxidation of heptadecenoic acid (R190), EC 6.2.1.3, 1.3.99.-, 1.3.99.3, 1.3.99.13, 4.2.1.17, 1.1.1.35, 2.3.1.16, 2.3.1.9, 1.3.99.7
   Heptadecenoic acid + 8 CoA + 7 FAD + 7 NAD+ + ATP => 7 Acetyl-CoA + Propanoyl-CoA + 7 FADH2 + 7 NADH + AMP + Diphosphate  (cytoplasm)
   Genes: PROKKA_00477 and (PROKKA_03590 or PROKKA_02492 or PROKKA_00821) and PROKKA_02218 and (PROKKA_03336 or PROKKA_00914) and (PROKKA_02348 or PROKKA_01590 or PROKKA_03335) and (PROKKA_00996 or PROKKA_00568 or PROKKA_03338 or PROKKA_03672 or PROKKA_03728 or PROKKA_03089 or PROKKA_01638 or PROKKA_02023 or PROKKA_03742 or PROKKA_03721 or PROKKA_03671 or PROKKA_00204 or PROKKA_00821 or PROKKA_00997) and PROKKA_00822

Genes: PROKKA_00477, PROKKA_03590, PROKKA_02492, PROKKA_00821, PROKKA_02218, PROKKA_03336, PROKKA_00914, PROKKA_02348, PROKKA_01590, PROKKA_03335, PROKKA_00996, PROKKA_00568, PROKKA_03338, PROKKA_03672, PROKKA_03728, PROKKA_03089, PROKKA_01638, PROKKA_02023, PROKKA_03742, PROKKA_03721, PROKKA_03671, PROKKA_00204, PROKKA_00997, PROKKA_00822